[DsbA protein]-dithiol (cpd42973) in ModelSEED biochemistry

Formed in:
- Protein dithiol + [DsbA protein]-disulfide <=> Protein disulfide + [DsbA protein]-dithiol (rxn49228)
Consumed in:
- a_quinone + [DsbA protein]-dithiol <=> a quinol + [DsbA protein]-disulfide (rxn49378)
- [DsbA protein]-dithiol + [DsbB protein]-disulfide <=> [DsbA protein]-disulfide + [DsbB protein]-dithiol (rxn55091)